GMPR2 (Homo sapiens): relations recorded in HumanCyc
These relations were computed from reaction records, so a cited paper may support only one of the underlying steps.

GMPR2 catalyses a step that follows the step catalysed by ADA [PMID 6947796, 12381379]; ADAL [PMID 21755941]; ADAT1; AICDA [PMID 11727199]; AMPD1; AMPD2 [PMID 7646062, 15646034]; AMPD3; AOC1 [PMID 8144586]; AOC2 [PMID 19588076]; AOC3 [PMID 8920635, 19588076]; ASPDH; ASPG [PMID 28542249]; ASRGL1 [PMID 19839645]; ATIC [PMID 11948179]; BTD; CDA [PMID 7923172]; CTH [PMID 10212249, 19261609, 23600844]; DAO [PMID 16616139]; DCTD [PMID 7685356]; F13A1 [PMID 21742792]; F13B [PMID 21742792]; FAAH [PMID 9122178, 9822713]; FAAH2 [PMID 17015445]; FTCD [PMID 12815595]; GDA [PMID 2372926, 3966794, 10075721, 20023034].
GMPR2 catalyses a step that follows the step catalysed by GNPDA1; GNPDA2; HAL [PMID 8530107]; HMBS [PMID 6769048]; HPRT1 [PMID 3008106, 6093778, 6853490, 8188226, 9132023, 12009299]; IL4I1; KYAT1 [PMID 7883047]; KYAT3; LOX; LOXL1; LOXL2; LOXL3; LOXL4; MAOA [PMID 3996536, 4156831, 11134050, 11812236]; MAOB [PMID 3996536, 4156831, 11134050, 16402116]; NIT2; NTAN1 [PMID 21375249]; NTAQ1 [PMID 19560421]; PADI1 [PMID 12416996]; PADI2 [PMID 12392711]; PADI3 [PMID 11069618]; PADI4 [PMID 10488123]; PADI6 [PMID 12654293, 15087120]; PNPO [PMID 12824491]; QPCT [PMID 12196024].
GMPR2 catalyses a step that follows the step catalysed by RHAG; RHBG; RHCG; SDS [PMID 18342636]; SDSL [PMID 18342636]; TGM1 [PMID 10196183, 10411887]; TGM2; TGM3; TGM4; TGM5; TGM6; TGM7; UPB1 [PMID 11508704].
GMPR2 catalyses a step that precedes the step catalysed by GUK1 [PMID 8663313]; NT5C2 [PMID 218932, 1383219, 2159925, 2549385, 2848805, 8188226 and 7 more].
GMPR2 controls consumption of IMP(2-); ammonium.
GMPR2 controls production of guanosine 5'-monophosphate(2-).